Relations of Homo sapiens NLRP11 in Comparative Toxicogenomics Database, through Pathway Commons
This database curates links between chemicals and genes. Its gene-to-gene pairs are inferred by rule, often only because both genes are linked to the same chemical, so the cited papers may not show a direct effect.

NLRP11 is affected by CGP 52608 [PMID 28238834]; N(alpha)-methyl-L-tryptophan [PMID 31054353]; N-Nitrosopyrrolidine [PMID 32234424]; aflatoxin B1 [PMID 32234424]; benzo[a]pyrene [PMID 22316170, 27901495]; butanal [PMID 26079696]; nickel sulfate [PMID 22714537]; ozone [PMID 23033980].
NLRP11 is in a complex with RORA.